Fam195a: innate immunity interactions
Curated in InnateDB. Organism: Mus musculus.

Egr2 interacts with Fam195a (physical association; Fam195a dna). chromatin immunoprecipitation assay, CD4-positive helper T cell, lymphoid tissue, PMID 23548837